Organism: Homo sapiens
Source: DisGeNet, disease

Members (26):
ARID1A, BAP1, BRAF, EGFR, ERBB2, FGFR2, GNAS, IDH1, IDH2, IL6, KMT2C, KRAS, MSLN, NOS2, PBRM1, PEG3, PRKACA, PRKACB, PTEN, PTGS2, PTPN3, RNF43, ROBO2, SLC5A5, SMAD4, TP53

Category: Cholangiocarcinoma